CCL5: innate immunity interactions
Curated in InnateDB. Organism: Homo sapiens.

ATF2 interacts with CCL5 (physical association). electrophoretic mobility supershift assay, epithelial cell of lung, lung adenocarcinoma cell line, PMID 12388374
CCL5 interacts with CCBP2 (physical association). competition binding, ovary cell line, PMID 9405404
CCL5 interacts with CCR3 (physical association). biochemical, PMID 7622448; experimental interaction detection, PMID 10733106; competition binding, eosinophil, acute myeloid leukemia cell line, PMID 8642344
CCL5 interacts with IRF1 (physical association). electrophoretic mobility supershift assay, epithelial cell of lung, lung adenocarcinoma cell line, PMID 12388374; affinity chromatography technology, epithelial cell of lung, lung adenocarcinoma cell line, PMID 12388374
CCL5 interacts with IRF7 (physical association). electrophoretic mobility shift assay, kidney cell line, PMID 10938111
CCL5 interacts with PIK3R1 (physical association). coimmunoprecipitation, kidney cell line, PMID 11350939
CCL5 interacts with VCAN (physical association). solid phase assay, PMID 11083865
CCR1 interacts with CCL5 (physical association). biochemical, PMID 9336350; biochemical, PMID 10910894; biochemical, PMID 7622448; competition binding, kidney cell line, PMID 8530354; competition binding, kidney cell line, PMID 9115216; biochemical, PMID 7545673; biochemical, PMID 9115216; experimental interaction detection, PMID 8530354
CCR1 physically interacts with CCL5 (physical interaction). competition binding, kidney cell line, PMID 7545673; pull down, PMID 11449371; pull down, PMID 11116158
CCR5 interacts with CCL5 (physical association). affinity chromatography technology, PMID 14637022; experimental interaction detection, PMID 10488147; biochemical, PMID 10477718; biochemical, PMID 9334377; experimental interaction detection, PMID 9207005; competition binding, epithelial cell, ovary, PMID 12213786; competition binding, epithelial cell, ovary, PMID 10477718
CCR5 physically interacts with CCL5 (physical interaction). competition binding, ovary cell line, PMID 10477718; pull down, PMID 11116158; pull down, PMID 11449371; nuclear magnetic resonance, PMID 23480650
CEBPB interacts with CCL5 (physical association). electrophoretic mobility supershift assay, epithelial cell of lung, lung adenocarcinoma cell line, PMID 12388374
CREB1 interacts with CCL5 (physical association). electrophoretic mobility supershift assay, epithelial cell of lung, lung adenocarcinoma cell line, PMID 12388374
Ccbp2 interacts with CCL5 (physical association). competition binding, ovary cell line, PMID 9139699
Ccr5 interacts with CCL5 (physical association). competition binding, ovary cell line, PMID 9139699
DARC interacts with CCL5 (physical association). competition binding, lymphocyte, chronic lymphocytic leukemia cell, PMID 9195930; competition binding, lymphocyte, chronic lymphocytic leukemia cell, PMID 7592830; competition binding, lymphocyte, chronic myeloid leukemia cell, PMID 8132497
Darc interacts with CCL5 (physical association). competition binding, endothelial cell line, PMID 13679391
IRF3 interacts with CCL5 (physical association). affinity chromatography technology, kidney cell line, PMID 17652396; affinity chromatography technology, epithelial cell of lung, lung adenocarcinoma cell line, PMID 12388374
IRF3 physically interacts with CCL5 (physical interaction; CCL5 dna). electrophoretic mobility shift assay, kidney cell line, PMID 9891032
PIGR interacts with CCL5 (physical association). coimmunoprecipitation, bronchial epithelial cell, PMID 11509627
POLR2F interacts with CCL5 (transcriptional regulation). chromatin immunoprecipitation assay, lymphocyte, Burkitt lymphoma cell line, PMID 23994473
REL physically interacts with CCL5 (physical interaction; CCL5 dna). chromatin immunoprecipitation assays, immature myeloid dendritic cell, peripheral blood mononuclear cell, PMID 12820969
RELA interacts with CCL5 (physical association). chromatin immunoprecipitation assay, epithelial cell, hepatoma cell line, PMID 22030901
RELA physically interacts with CCL5 (physical interaction; CCL5 dna). chromatin immunoprecipitation assays, kidney cell line, PMID 16931600; chromatin immunoprecipitation assays, immature myeloid dendritic cell, peripheral blood mononuclear cell, PMID 12820969
RELB physically interacts with CCL5 (physical interaction; CCL5 dna). chromatin immunoprecipitation assays, immature myeloid dendritic cell, peripheral blood mononuclear cell, PMID 12820969